Organism: Homo sapiens

Regulation collected from pathway and interaction resources:
- NUCB2 (Nucleobindin-2) acts on [this gene product] [CellTalkDB, Fantom5, HPMR, InnateDB, iTALK; PMID 32196115, 16407280]
- FOXP3 (Forkhead box protein P3) regulates transcription of [this gene product] [HTRIdb; PMID 20554955]
- NFKB1 (Nuclear factor NF-kappa-B p105 subunit) induces transcription of [this gene product] [ARACNe-GTEx, JASPAR, TRRUST, DoRothEA confidence B; PMID 20103633]
- RELA (Transcription factor p65) induces transcription of [this gene product] [HOCOMOCO, TRRUST, DoRothEA confidence C; PMID 20103633]
- RUNX1 (Runt-related transcription factor 1) induces transcription of [this gene product] [ExTRI, NTNU.Curated, PAZAR, DoRothEA confidence D; PMID 15019837]
- TP53 (Cellular tumor antigen p53) induces transcription of [this gene product] [ExTRI, NTNU.Curated; PMID 23965983]
- Binding partners, no direction known: TNFRSF1A [HINT, HPRD, InnateDB, SPIKE; PMID 12189246, 18445477, 16407280]

Intercellular roles and location: extracellular, intracellular, secreted, transmembrane

Target: ERAP1
Identifier: Q9NZ08
Protein name: Endoplasmic reticulum aminopeptidase 1